Miglustat Drug Metabolism Action Pathway (SMP0142876)

Organism: Homo sapiens
Category: Metabolite Pathway / Drug Action

Compounds and other labels in the diagram
Miglustat